MNXR176401: RXN-12391.c

Reaction: alpha-maltotriose (MNXM1104527) = aldehydo-D-glucose (MNXM1364062)
Not balanced or not checked.
Compounds:
- alpha-maltotriose (MNXM1104527; chebi:27931), C18H32O16, charge 0, SMILES OC[C@H]1O[C@H](O[C@H]2[C@H](O)[C@@H](O)[C@@H](O[C@H]3[C@H](O)[C@@H](O)[C@@H](O)O[C@@H]3CO)O[C@@H]2CO)[C@H](O)[C@@H](O)[C@@H]1O
- aldehydo-D-glucose (MNXM1364062; chebi:42758), C6H12O6, charge 0, SMILES O=C[C@H](O)[C@@H](O)[C@H](O)[C@H](O)CO
EC numbers: 2.4.1.25 (4-alpha-glucanotransferase)

The same reaction in each source database:
- ModelSEED rxn22859 (RXN-12391.c): Amylotriose = D-Glucose
- ModelSEED rxn22860 (RXN-12391.d): Amylotriose = D-Glucose
